MNXR99818: Beta-N-acetylglucosaminylglycopeptide beta-1,4-galactosyltransferase, Golgi

Reaction: UDP + Keratan sulfate I biosynthesis, precursor 3 = UDP-alpha-D-galactose + Keratan sulfate I biosynthesis, precursor 2
Not balanced or not checked.
Compounds:
- UDP (MNXM1102128; chebi:58223), C9H11N2O12P2, charge -3, SMILES O=C1C=CN([C@@H]2O[C@H](COP(=O)([O-])OP(=O)([O-])[O-])[C@@H](O)[C@H]2O)C(=O)N1
- Keratan sulfate I biosynthesis, precursor 3 (MNXM11967; biggM:ksi_pre3)
- UDP-alpha-D-galactose (MNXM1104754; chebi:66914), C15H22N2O17P2, charge -2, SMILES O=C1C=CN([C@@H]2O[C@H](COP(=O)([O-])OP(=O)([O-])O[C@H]3O[C@H](CO)[C@H](O)[C@H](O)[C@H]3O)[C@@H](O)[C@H]2O)C(=O)N1
- Keratan sulfate I biosynthesis, precursor 2 (MNXM11956; biggM:ksi_pre2)

The same reaction in each source database:
- BiGG G14T6g (Beta-N-acetylglucosaminylglycopeptide beta-1,4-galactosyltransferase, Golgi): H+ + Keratan sulfate I biosynthesis, precursor 3 + UDP C9H11N2O12P2 = UDPgalactose + Keratan sulfate I biosynthesis, precursor 2
